Aberrant nuclear factor-kappa B activity in acute myeloid Leukemia: from molecular pathogenesis to therapeutic target
Aberrant nuclear factor-kappa B activity in acute myeloid Leukemia: from molecular pathogenesis to therapeutic target. Jianbiao Zhou, et al. Oncotarget. 2015 Mar 20;6(8):5490-5500. PMC4467382, F1

Canonical pathway involves activation of IκB kinase [] complex, which subsequently phosphorylates IκBα for ubiquitin mediated proteolysis, enabling phosphorylation and transient nuclear translocation of p65/p50 NF-κB heterodimer. Non canonical pathway depends on NF-κB inducing kinase [] and IKKα complex to achieve phosphorylation–induced p100 processing, leading to RelB/p52 complex.

Possible Homo sapiens genes, matched automatically to the figure's text: IKBKB, RELB, NFKBIA, IKBKG, CHUK, NFKB1
